SoxR regulon
Shewanella loihica PV-4, RegPrecise 3

Biological process: Superoxide stress response
Effector: Paraquat
Regulator family: MerR
Regulator locus tag: Shew_0423
Regulog: SoxR - Shewanellaceae
Regulator type: Transcription factor
Regulation mode: repressor
Size: 2 genes in 2 operons
Method: comparative genomics reconstruction; positions are relative to the first gene's start codon

Regulated operons:
Operon PF11158
  Site: ACCTCAAGTCGACTTGAAGT at -65 (score 5.7)
  PF11158 (Shew_0422): Protein of unknown function DUF2938
Operon soxR
  Site: ACTTCAAGTCGACTTGAGGT at -32 (score 5.7)
  soxR (Shew_0423): Redox-sensitive transcriptional activator, MerR family
